Curated chemical-gene interactions, Comparative Toxicogenomics Database
Organism: Ovis aries

The compound results in decreased activity of protein:
- CYP11B1 (PMID 9037251)

Interactions in context:
- SERPINA6 protein binds to and results in increased stability of the compound (PMID 9037251)

Compound: 2-(4-acetoxyphenyl)-2-chloro-N-methylethylamine (MeSH C104564)
